Kinase: Cdc42bpa (CDC42 binding protein kinase alpha)
Species: Rattus norvegicus
Database: PhosphoSitePlus kinase-substrate dataset
Notation: residue and position, then seven residues on each side, with modifiable residues in lower case

Substrates (1):
- Limk2 (LIM domain kinase 2): T505 SDRKKRYtVVGNPYW in PK_Tyr_Ser-Thr (in vitro)
